rhto: Nicotinate and nicotinamide metabolism
Organism: Rhodotorula toruloides
26 reactions and 16 genes.

- CMP + H2O => cytidine + phosphate in the cytoplasm. 5'-nucleotidase (CMP) (EC 3.1.3.-), encoded by RHTO_07849. Included by getModelFromHomology
- H2O + UMP => phosphate + uridine in the cytoplasm. 5'-nucleotidase (UMP) (EC 3.1.3.-), encoded by RHTO_07849. Included by getModelFromHomology
- H2O + uridine => D-ribose + uracil in the cytoplasm. uridine hydrolase (EC 3.2.2.3), encoded by RHTO_04784. Identified from homology to Yarrowia lipolytica
- H2O + NAD => AMP + 2 H+ + NMN in the peroxisome. NAD diphosphatase (EC 3.6.1.22), encoded by RHTO_04835. Included by getModelFromHomology
- ATP + NAD => ADP + H+ + NADP(+) in the cytoplasm. NAD kinase (EC 2.7.1.23, 2.7.1.86), encoded by RHTO_06947. Included by getModelFromHomology
- H2O + NADP(+) + succinic semialdehyde => 2 H+ + NADPH + succinate in the cytoplasm. succinate-semialdehyde dehydrogenase (NADP) (EC 1.2.1.16), encoded by RHTO_02062 or RHTO_04425. Included by getModelFromHomology
- ATP + NAD => ADP + H+ + NADP(+) in the mitochondrion. NAD kinase (EC 2.7.1.23, 2.7.1.86), encoded by RHTO_06947. Included by getModelFromHomology
- H2O + NAD => ADP-ribose + H+ + nicotinamide in the nucleus. NAD nucleosidase nuclear (EC 3.5.1.-), encoded by RHTO_00803 or RHTO_05957. Included by getModelFromHomology
- ATP + deamido-NAD(+) + H2O + L-glutamine <=> AMP + diphosphate + H+ + L-glutamate + NAD in the nucleus. NAD synthase (EC 6.3.5.1), encoded by RHTO_04235. Included by getModelFromHomology
- ATP + NADH => ADP + H+ + NADPH in the cytoplasm. NADH kinase (EC 2.7.1.23, 2.7.1.86), encoded by RHTO_06947. Included by getModelFromHomology
- ATP + NADH => ADP + H+ + NADPH in the mitochondrion. NADH kinase mitochondrial (EC 2.7.1.23, 2.7.1.86), encoded by RHTO_06947. Included by getModelFromHomology
- H+ + nicotinate + PRPP => diphosphate + nicotinic acid D-ribonucleotide in the mitochondrion. NAPRtase (EC 6.3.4.21), encoded by RHTO_06843. Included by getModelFromHomology
- ATP + H+ + NMN => diphosphate + NAD in the nucleus. nicotinamide-nucleotide adenylyltransferase (EC 2.7.7.1, 2.7.7.18), encoded by RHTO_06715. Included by getModelFromHomology
- 2 H+ + PRPP + quinolinate => CO2 + diphosphate + nicotinic acid D-ribonucleotide in the cytoplasm. nicotinate-nucleotide diphosphorylase (carboxylating) (EC 2.4.2.19), encoded by RHTO_06810. Included by getModelFromHomology
- ATP + H+ + nicotinic acid D-ribonucleotide => deamido-NAD(+) + diphosphate in the cytoplasm. nicotinate-nucleotide adenylyltransferase (EC 2.7.7.1, 2.7.7.18), encoded by RHTO_06715. Included by getModelFromHomology
- ATP + deamido-NAD(+) + H2O + L-glutamine => AMP + diphosphate + H+ + L-glutamate + NAD in the cytoplasm. NAD synthase (EC 6.3.5.1), encoded by RHTO_04235. Included by getModelFromHomology
- 2 H+ + PRPP + quinolinate => CO2 + diphosphate + nicotinic acid D-ribonucleotide in the mitochondrion. nicotinate-nucleotide diphosphorylase (carboxylating) (EC 2.4.2.19), encoded by RHTO_06810. Included by getModelFromHomology
- nicotinamide ribose + phosphate => alpha-D-ribose 1-phosphate(2-) + H+ + nicotinamide in the cytoplasm. purine-nucleoside phosphorylase (EC 2.4.2.1, 2.4.2.28, 3.2.2.3), encoded by RHTO_04784 and RHTO_05934 and RHTO_05997. Identified from homology to Yarrowia lipolytica
- guanosine + phosphate <=> alpha-D-ribose 1-phosphate(2-) + guanine in the cytoplasm. guanosine phosphorylase (EC 2.4.2.1), encoded by RHTO_05997. Included by getModelFromHomology
- inosine + phosphate <=> alpha-D-ribose 1-phosphate(2-) + hypoxanthine in the cytoplasm. inosine phosphorylase (EC 2.4.2.1), encoded by RHTO_05997. Included by getModelFromHomology
- nicotinate D-ribonucleoside + phosphate <=> alpha-D-ribose 1-phosphate(2-) + H+ + nicotinate in the cytoplasm. purine-nucleoside phosphorylase (nicotinate) (EC 2.4.2.1), encoded by RHTO_05997. Included by getModelFromHomology
- H+ + nicotinate + PRPP => diphosphate + nicotinic acid D-ribonucleotide in the cytoplasm. NAPRtase (EC 6.3.4.21), encoded by RHTO_06843. Included by getModelFromHomology
- H2O + nicotinamide => ammonium + nicotinate in the cytoplasm. nicotinamidase (EC 3.5.1.19), encoded by RHTO_01315. Included by getModelFromHomology
- guanosine + phosphate <=> alpha-D-ribose 1-phosphate(2-) + guanine in the mitochondrion. guanosine phosphorylase (EC 2.4.2.1), encoded by RHTO_05997. Included by getModelFromHomology
- ATP + nicotinamide ribose => ADP + H+ + NMN in the cytoplasm. ribosylnicotinamide kinase (EC 2.7.1.173, 2.7.1.22), encoded by RHTO_08012. Included by getModelFromHomology
- ATP + H+ + NMN => diphosphate + NAD in the cytoplasm. nicotinamide-nucleotide adenylyltransferase (EC 2.7.7.1, 2.7.7.18), encoded by RHTO_06715. Included by getModelFromHomology